SynGO synapse annotation of Rpl4
GO-CAM causal activity model. Organism: Mus musculus.
Rationale: 14/5/2018 Pim rule: NAS_CPLX_2 rationale: Polyribosomes are present in dendritic spines (PMID:12165474, electron microscopy). The ribosome is the central holoenzyme in the process of "translation (GO:0006412)". RL4 is a generally accepted constituent of the ribosome that together with other ribosomal subunits contributes to the intrinsic activity of the ribosomal complex.. No functions of RL4 are known independent from the ribosomal complex. Inference to term "translation (GO:0006412)" occurs_in "postsynapse (GO:0098794:)" is trivial. C_ref CC: PMID:12165474 (dendritic spine head) P_inf CC: SynGO ID #1634 P_inf CC additional: - Bayes et al.(2012), PMID:23071613, TableS1, prep:psd - Collins et al.(2006), PMID:16635246, consensus, prep:psd - Distler et al.(2014), PMID:25211037, Table S1, prep:synapse Complex membership: RL4 protein is a fixed member of the 60S ribosomal subunit complex. - Shown in crystal structure (PMID:28138070, see Fig.1, name: uL4) - GO annotations to "structural constituent of ribosome (GO:0003735)" (ISO and IEA). Experimental description: Briefly adult mouse brains (2-16 months, 20 animals, 10 g wet weight) were homogenized ... p. 915
Gene products: Rpl4

Annotated activities:
1. activity of Rpl4 [PMID 16452087]
   part of: translation at postsynapse [PMID 16452087]